Organism: Wolbachia pipientis wMel

Sub-pathway: GMP from XMP (L-Gln route)
Step 1 of 1: GMP synthase [glutamine-hydrolyzing], gene guaA (WD_0195), UniProt Q73IH1, EC 6.3.5.2
  XMP + L-glutamine + ATP + H2O = GMP + L-glutamate + AMP + diphosphate + 2 H(+) [RHEA:11680]
  Function: Catalyzes the synthesis of GMP from XMP.
  Evidence for the pathway: by sequence model

Pathway: GMP biosynthesis (purine metabolism) in Wolbachia pipientis wMel.
